# CelR2 regulon

Organism: Yersinia pestis KIM
Source: RegPrecise 3
Regulator type: Transcription factor
Regulation mode: repressor
Size: 2 genes in 1 operons
Method: comparative genomics reconstruction; positions are relative to the first gene's start codon

Regulated operons:
- bglA-celR2. Site: AAATGAGAGCGCTCTCATTT at -210 (score 7.7). Genes: bglA (y3950): 6-phospho-beta-glucosidase (EC 3.2.1.86); celR2 (y3949): Transcriptional regulator for cellobiose utilization, LacI family.

Biological process: Cellobiose utilization
Effector: Cellobiose-6-phosphate
Regulator family: LacI
Regulator locus tag: y3949
Regulog: CelR2 - Enterobacteriales
